microRNA: hsa-miR-3925-5p
Species: Homo sapiens
Database: miRTarBase
Content: experimentally tested microRNA to target interactions; genes are those of the organism named

Weak evidence from HITS-CLIP, PMID 19536157 (3):
CLDN10, G3BP2, PRRC1

Weak evidence from HITS-CLIP, PMID 23313552 (3):
AVL9, CD46, SKIL

Weak evidence from HITS-CLIP, PMID 23824327 (11):
DYRK4, PRMT8, PARL, C8orf33, ELP2, GPM6B, CCDC174, ST6GALNAC3, CYTIP, MFSD6, MAP3K9

Weak evidence from HITS-CLIP, PMID 27418678 (4):
- GRIK2 (glutamate ionotropic receptor kainate type subunit 2)
- GFRA1 (GDNF family receptor alpha 1)
- PLD5 (phospholipase D family member 5)
- GRIN2A (glutamate ionotropic receptor NMDA type subunit 2A)

Weak evidence from PAR-CLIP, HITS-CLIP, PMID 21572407 (1):
- NUP37 (nucleoporin 37)

Weak evidence from PAR-CLIP, PMID 20371350 (12):
- SYNGR2 (synaptogyrin 2)
- KRT33B (keratin 33B)
- E2F3 (E2F transcription factor 3)
- RAB40C (RAB40C, member RAS oncogene family)
- USP25 (ubiquitin specific peptidase 25)
- PARP1 (poly(ADP-ribose) polymerase 1)
- IGFBP5 (insulin like growth factor binding protein 5)
- TMEM254 (transmembrane protein 254)
- PTMA (prothymosin alpha)
- FEM1C (fem-1 homolog C)
- DCAF10 (DDB1 and CUL4 associated factor 10)
- SLC31A1 (solute carrier family 31 member 1)

Weak evidence from PAR-CLIP, PMID 21572407 (16):
AKAP8, ARF3, BLOC1S6, CREBL2, DAZAP1, EIF1AX, FKBP1A, G3BP1, KLHL42, KPNA2, MLEC, NUBP1, RUFY2, SKA2, SPIRE1, ZIK1

Weak evidence from PAR-CLIP, PMID 22012620 (6):
- LEFTY1 (left-right determination factor 1)
- ZBTB37 (zinc finger and BTB domain containing 37)
- CD59 (CD59 molecule (CD59 blood group))
- NR2E1 (nuclear receptor subfamily 2 group E member 1)
- ZNF292 (zinc finger protein 292)
- SLC37A3 (solute carrier family 37 member 3)

Weak evidence from PAR-CLIP, PMID 22100165 (10):
KDM5A C21orf91 PAK2 ST6GAL2 STS LIMD2 NHSL3 MKRN2 FOXO1 TSPAN14

Weak evidence from PAR-CLIP, PMID 22291592 (1):
- FKBP1C (FKBP prolyl isomerase family member 1C)

Weak evidence from PAR-CLIP, PMID 23446348 (6):
CRCP, GGCX, IGDCC4, NWD1, TRMT10B, ZNF366

Weak evidence from PAR-CLIP, PMID 23592263 (19):
GXYLT2, PHF12, TNRC6A, TMEM214, WDR1, RAB2B, TACR3, NUAK2, GRAP2, TM9SF1, TNFSF9, PPP1R11, CELF1, NPAT, TSN, SPTY2D1, RHOBTB3, CNOT4, KLHDC3

Weak evidence from PAR-CLIP, PMID 24398324 (6):
- BAG4 (BAG cochaperone 4)
- MRE11 (MRE11 double strand break repair nuclease)
- NPHP3 (nephrocystin 3)
- NRAS (NRAS proto-oncogene, GTPase)
- SQSTM1 (sequestosome 1)
- ZNF12 (zinc finger protein 12)

Weak evidence from PAR-CLIP, PMID 26701625 (14):
- ACTG1 (actin gamma 1)
- ATP8A2 (ATPase phospholipid transporting 8A2)
- CALM3 (calmodulin 3)
- CAPNS1 (calpain small subunit 1)
- LASP1 (LIM and SH3 protein 1)
- POM121C (POM121 transmembrane nucleoporin C)
- PTPN18 (protein tyrosine phosphatase non-receptor type 18)
- RAB1B (RAB1B, member RAS oncogene family)
- RNASEL (ribonuclease L)
- SEC14L4 (SEC14 like lipid binding 4)
- SHLD2 (shieldin complex subunit 2)
- TRIM28 (tripartite motif containing 28)
- VPS26B (VPS26 retromer complex component B)
- WSB2 (WD repeat and SOCS box containing 2)

Weak evidence from PAR-CLIP, PMID 27292025 (5):
- ZNF264 (zinc finger protein 264)
- MREG (melanoregulin)
- MORC4 (MORC family CW-type zinc finger 4)
- CLIC6 (CLIC family member 6)
- GNG7 (G protein subunit gamma 7)
